Curated chemical-gene interactions, Comparative Toxicogenomics Database
Organism: Homo sapiens

The compound results in decreased activity of protein:
- SCT (PMID 10880878)
- SLC9A7 (PMID 11279194)

The compound binds to protein:
- AOC1 (PMID 2217167)

The compound results in decreased expression of mRNA:
- HAMP (PMID 25633564)

Interactions in context:
- the compound inhibits the reaction [BMP6 protein results in increased expression of HAMP mRNA] (PMID 25633564)

Effects on cell and tissue processes:
- the compound inhibits the reaction [SCT protein results in increased transepithelial transport], in Caco-2 Cells (PMID 10880878)
- the compound inhibits the reaction [[SCT protein results in increased transepithelial transport] which results in increased transport of Ions], in Caco-2 Cells (PMID 10880878)

Compound: benzamil (MeSH C013407)
